superpathway of jasmonoyl-amino acid conjugates biosynthesis

Organisms with evidence: Nicotiana attenuata, Arabidopsis thaliana
Source: MetaCyc
The source copy stores no step order; order and directions below are inferred from shared metabolites.

Reactions in order:
1. a jasmonate + 1-aminocyclopropane-1-carboxylate + ATP => a jasmonoyl-1-aminocyclopropane-1 carboxylate + AMP + diphosphate + H+ (EC 6.3.2.52; RXN-10439)
   no enzyme is linked to this step in the database
2. a jasmonate + L-leucine + ATP => a jasmonoyl-L-leucine + AMP + diphosphate + H+ (EC 6.3.2.52; RXN-10459)
   enzyme: jasmonoyl-leucine synthetase [Nicotiana attenuata], encoded by JAR6 (A4A49_19048), JAR4
   enzyme: jasmonoyl-leucine synthetase, gene not recorded (protein jasmonoyl-amino acid synthetase)
3. a jasmonate + L-valine + ATP => a jasmonoyl-L-valine + AMP + diphosphate + H+ (EC 6.3.2.52; RXN-10457)
   enzyme: jasmonoyl-valine synthetase, gene not recorded (protein jasmonoyl-amino acid synthetase)
   enzyme: jasmonoyl-valine synthetase [Nicotiana attenuata], encoded by JAR6 (A4A49_19048), JAR4
4. a jasmonate + L-isoleucine + ATP => a jasmonoyl-L-isoleucine + AMP + diphosphate + H+ (EC 6.3.2.52; RXN-10455)
   enzyme: jasmonoyl-isoleucine synthetase, gene not recorded (protein jasmonoyl-amino acid synthetase)
   enzyme: jasmonyl-isoleucine synthetase, gene not recorded (protein jasmonoyl-amino acid synthetase)
   enzyme: jasmonoyl-isoleucine synthetase [Nicotiana attenuata], encoded by JAR6 (A4A49_19048)
   enzyme: jasmonyl-isoleucine synthetase [Nicotiana attenuata], encoded by JAR4
   enzyme: jasmonyl-isoleucine synthetase [Arabidopsis thaliana], encoded by JAR1; located in cytoplasm, vacuole
5. a jasmonate + L-phenylalanine + ATP => a jasmonoyl-L-phenylalanine + AMP + diphosphate + H+ (EC 6.3.2.52; RXN-10456)
   no enzyme is linked to this step in the database
6. a jasmonate + L-glutamine + ATP => a jasmonoyl-glutamine + AMP + diphosphate + H+ (EC 6.3.2.52; RXN-10449)
   no enzyme is linked to this step in the database

Genes (3): JAR6, JAR4, JAR1

Identifier: PWY-6234
Synonyms: superpathway of JA-amino acid conjugate biosynthesis; superpathway of jasmonate-amino acid conjugate biosynthesis; superpathway of jasmonic acid-amino acid conjugate biosynthesis; superpathway of jasmonoyl-amino acid biosynthesis; superpathway of jasmonyl-amino acid biosynthesis
Sub-pathways: jasmonoyl-amino acid conjugates biosynthesis II; jasmonoyl-amino acid conjugates biosynthesis I
Expected taxonomic range: Viridiplantae
